Chang2011_MetabolicNetworkReconstruction_ChlamydomonasReinhardtii (BioModels MODEL1106200000): Glutathione metabolism
Organism: Chlamydomonas reinhardtii
7 reactions and 5 genes.

1. glutamate---cysteine ligase, EC 6.3.2.2
   ATP + L-Cysteine + L-Glutamate → ADP + gamma-L-Glutamyl-L-cysteine + H+ + Phosphate  (chloroplast)
   Genes: CRv4_Au5.s2.g8347.t1

2. glutathione synthase, EC 6.3.2.3
   ATP + gamma-L-Glutamyl-L-cysteine + Glycine → ADP + Reduced glutathione + 2 H+ + Phosphate  (chloroplast)
   Genes: CRv4_Au5.s17.g7221.t1

3. AMP,sulfite:glutathione-disulfide oxidoreductase (adenosine-5'-phosphosulfate-forming), chloroplast, EC 1.8.4.9
   AMP + Oxidized glutathione + H+ + HSO3- ⇌ Adenosine 5'-phosphosulfate + 2 Reduced glutathione  (chloroplast)
   Genes: CRv4_Au5.s12.g3413.t1

4. glutathione:protein-disulfide oxidoreductase, EC 1.8.4.2
   Oxidized glutathione + Protein dithiol ⇌ 2 Reduced glutathione + Protein disulfide  (chloroplast)
   Genes: CRv4_Au5.s6.g12841.t1

5. AMP,sulfite:glutathione-disulfide oxidoreductase (adenosine-5'-phosphosulfate-forming), mitochondria, EC 1.8.4.9
   AMP + Oxidized glutathione + H+ + HSO3- ⇌ Adenosine 5'-phosphosulfate + 2 Reduced glutathione  (mitochondria)
   Genes: CRv4_Au5.s12.g3413.t1

6. AMP,sulfite:glutathione-disulfide oxidoreductase (adenosine-5'-phosphosulfate-forming), cytosol, EC 1.8.4.9
   AMP + Oxidized glutathione + H+ + HSO3- ⇌ Adenosine 5'-phosphosulfate + 2 Reduced glutathione  (cytosol)
   Genes: CRv4_Au5.s12.g3413.t1

7. glutathione:hydrogen-peroxide oxidoreductase
   2 Reduced glutathione + Hydrogen peroxide → Oxidized glutathione + 2 H2O  (cytosol)
   Genes: CRv4_Au5.s3.g11094.t1